# SCF(COI1) ubiquitin ligase complex, variant CUL1-RBX1B-SKP1B
Organism: Arabidopsis thaliana
Complex Portal accession: CPX-1450
Also called: Cullin-Really Interesting New Gene E3 Ligase 1; Cullin-RING E3 ubiquitin ligase 1; SCF-COI1 ubiquitin-ligase complex; CRL1 complex; Cullin-RING Ligase 1 complex; Cullin-RING ubiquitin Ligase 1 complex
Assembly: Heterotetramer

SCF(COI1) is a member of the SCF (Skp1-Cullin-F-box) E3 ubiquitin ligase family, which catalyse the last step of ubiquitination cascade, promoting transfer of ubiquitin from an E2 enzyme to form a covalent bond with a substrate lysine. It perceives jasmonate signal and degrades Jasmonate ZIM Domain (JAZ) proteins, which repress the transcription factor MYC2 (Q39204) that binds to cis-acting elements of jasmonate response genes.

Properties: CUL1 is rigid and elongated and functions as a scaffold in the complex. SKP1B binds to the N-terminal Cullin repeat region 1 of CUL1 (CR1) and acts as an adapter recruiting the F-box protein COI1 which binds jasmonate and the substrate JAZ proteins. RBX1B binds to the C-terminal cullin-homology domain of CUL1 (CH) and recruits the E2 enzyme. N-terminal tri-helical F-box motif of COI1 binds to SKP1B via its C-terminal horseshoe-shaped solenoid domain formed by 18 tandem leucine-rich repeats (LRR). The top surface of the COI1 LRR domain has three long intra-repeat loops (loop-2, loop-12 and loop-14) that are involved in hormone and polypeptide substrate binding. The short Glu200-Val220 sequence of JAZ family protein TIFY10A (Q9LMA8) functions as the JAZ1 degron. Inositol pentakisphosphate functions as a cofactor of COI1 and potentiates jasmonate perception by the complex.

Gene Ontology: SCF ubiquitin ligase complex (GO:0019005); jasmonic acid mediated signaling pathway (GO:0009867); response to jasmonic acid (GO:0009753)

Components:
jasmonates (CHEBI:24937), 1 copy
zinc(2+) (CHEBI:29105), 3 copies
COI1 (Coronatine-insensitive protein 1, UniProt O04197), 1 copy
CUL1 (Cullin-1, UniProt Q94AH6), 1 copy
SKP1B (SKP1-like protein 1B, UniProt Q9FHW7), 1 copy
RBX1B (RING-box protein 1b, UniProt Q9M2B0), 1 copy

EC: 2.3.2.27
Evidence: biological system reconstruction evidence based on inference from background scientific knowledge used in manual assertion (ECO:0005547)
References: PMID 21554755, PMID 20927106